GDA1 (SGD:S000000768)
Organism: Saccharomyces cerevisiae S288C
Type: Gene Ontology causal activity model

Annotated activities:
- GDA1 has GDP phosphatase activity [PMID 7506254]
- GDA1 has UDP phosphatase activity [PMID 11425802]
- GDA1 acts in glycoprotein biosynthetic process [PMID 8391537]
Other statements:
- GDA1 (located in Golgi apparatus) [PMID 9614179]